Organism: Homo sapiens

Regulation collected from pathway and interaction resources:
Signalling regulators without a cited paper, each inhibits [this gene product]: AFP [Wang]
HIF1A (Hypoxia-inducible factor 1-alpha) regulates transcription of [this gene product] [HTRIdb; PMID 19828020]
MSX1 (Homeobox protein MSX-1) induces transcription of [this gene product] [TRRUST, DoRothEA confidence D; PMID 22078940]
XBP1 (X-box-binding protein 1) induces transcription of [this gene product] [TRRUST, DoRothEA confidence D; PMID 22078940]
hsa-miR-139 targets the mRNA of [this gene product] [miRTarBase; PMID 24158791]
hsa-miR-181a-2-3p targets the mRNA of [this gene product] [miRTarBase; PMID 31880394]
Small molecules without a cited paper, each acts on [this gene product]: 11167602, 216239, 25161177 [CancerDrugsDB]
Binding partners, no direction known: ATXN1 [HPRD, SPIKE; PMID 16713569]; HRAS [BioGRID, HINT, Lit-BM-17; PMID 11205744, 17533377, 15824104]; ZHX1 [HINT, HPRD; PMID 12741956, 26496610]; [this gene product] [HINT, HPRD, Lit-BM-17; PMID 12741956, 20509910]; ZHX3 [HPRD, Lit-BM-17, SPIKE; PMID 14659886, 16713569]

Intercellular roles and location: intracellular

Target: ZHX2
Identifier: Q9Y6X8
Protein name: Zinc fingers and homeoboxes protein 2